# 3alpha,21-dihydroxy-5beta-pregnane-11,20-dione:NAD+ oxidoreductase (B-specific)
KEGG reaction R04842

Equation
3alpha,21-Dihydroxy-5beta-pregnane-11,20-dione + NAD+ <=> 21-Hydroxy-5beta-pregnane-3,11,20-trione + NADH + H+

Compounds
  NAD+ (C00003, C21H28N7O14P2)
  NADH (C00004, C21H29N7O14P2)
  H+ (C00080, H)
  21-Hydroxy-5beta-pregnane-3,11,20-trione (C05477, C21H30O4)
  3alpha,21-Dihydroxy-5beta-pregnane-11,20-dione (C05478, C21H32O4)

Substrate-product pairs
  NAD+ / NADH (RC00001)
  21-Hydroxy-5beta-pregnane-3,11,20-trione / 3alpha,21-Dihydroxy-5beta-pregnane-11,20-dione (RC00144)

Pathways
  Steroid hormone biosynthesis (map00140)

Enzymes
  3alpha-hydroxysteroid 3-dehydrogenase (Si-specific) (EC 1.1.1.50)

Orthologs
  3alpha-hydroxysteroid 3-dehydrogenase / chlordecone reductase (AKR1C4, K00037): human AKR1C4
